Curated chemical-gene interactions, Comparative Toxicogenomics Database
Organism: Mus musculus

The compound results in decreased susceptibility to protein:
- App (PMID 19028522)

Interactions in context:
- the compound inhibits the reaction [Dietary Fats results in increased expression of ACACA mRNA] (PMID 25445511)
- the compound inhibits the reaction [Dietary Fats results in increased expression of CD36 mRNA] (PMID 25445511)
- the compound inhibits the reaction [Dietary Fats results in increased expression of CEBPA mRNA] (PMID 25445511)
- the compound inhibits the reaction [Dietary Fats results in increased expression of FASN mRNA] (PMID 25445511)
- [the compound co-treated with Polysaccharides] inhibits the reaction [[Dietary Fats co-treated with Streptozocin] results in increased expression of FBP2 protein] (PMID 25446853)
- [the compound co-treated with Polysaccharides] inhibits the reaction [[Dietary Fats co-treated with Streptozocin] results in increased expression of G6PC1 protein] (PMID 25446853)
- [the compound co-treated with Polysaccharides] inhibits the reaction [[Dietary Fats co-treated with Streptozocin] results in decreased expression of GCK protein] (PMID 25446853)
- the compound inhibits the reaction [Dietary Fats results in increased expression of GPT protein] (PMID 25445511)
- [the compound co-treated with Polysaccharides] inhibits the reaction [[Dietary Fats co-treated with Streptozocin] results in decreased expression of and results in decreased secretion of INS1 protein] (PMID 25446853)
- [the compound co-treated with Polysaccharides] inhibits the reaction [[Dietary Fats co-treated with Streptozocin] results in increased expression of INSR protein] (PMID 25446853)
- [the compound co-treated with Polysaccharides] inhibits the reaction [[Dietary Fats co-treated with Streptozocin] results in decreased expression of LPL mRNA] (PMID 25446853)
- [the compound co-treated with Polysaccharides] inhibits the reaction [[Dietary Fats co-treated with Streptozocin] results in increased expression of PCK1 protein] (PMID 25446853)
- [the compound co-treated with Polysaccharides] inhibits the reaction [[Dietary Fats co-treated with Streptozocin] results in increased expression of PCX protein] (PMID 25446853)
- [the compound co-treated with Polysaccharides] results in increased expression of PDHA1 mRNA (PMID 25446853)
- [the compound co-treated with Polysaccharides] inhibits the reaction [[Dietary Fats co-treated with Streptozocin] results in increased expression of PDK1 mRNA] (PMID 25446853)
- [the compound co-treated with Polysaccharides] inhibits the reaction [[Dietary Fats co-treated with Streptozocin] results in decreased expression of PFKP protein] (PMID 25446853)
- [the compound co-treated with Polysaccharides] inhibits the reaction [[Dietary Fats co-treated with Streptozocin] results in decreased expression of PKLR protein] (PMID 25446853)
- [the compound co-treated with Dietary Fats] results in increased expression of PPARGC1B mRNA (PMID 25445511)

Effects on cell and tissue processes:
- [the compound co-treated with Polysaccharides] inhibits the reaction [[Dietary Fats co-treated with Streptozocin] results in increased lipid oxidation], in Liver (PMID 25446853)
- [the compound co-treated with Polysaccharides] inhibits the reaction [[Dietary Fats co-treated with Streptozocin] results in decreased positive regulation of insulin secretion], in Serum (PMID 25446853)

Compound: 1-Deoxynojirimycin (MeSH D017485)
